LPIN1 (Phosphatidate phosphatase LPIN1, Q14693, 1), Homo sapiens
============================================================

Lipid metabolism enzyme curated in SwissLipids (SLP:000000881). Curated reactions: 14.

1. 1,2-dihexadecanoyl-sn-glycero-3-phosphate + H2O => 1,2-dihexadecanoyl-sn-glycerol + phosphate (RHEA:43237)
2. H2O + 1,2-di-(9Z-octadecenoyl)-sn-glycero-3-phosphate => 1,2-di-(9Z-octadecenoyl)-sn-glycerol + phosphate (RHEA:43245)
3. H2O + 1,2-di-(9Z,12Z-octadecadienoyl)-sn-glycero-3-phosphate => phosphate + 1,2-di-(9Z,12Z-octadecadienoyl)-sn-glycerol (RHEA:43241)
4. H2O + 1,2-di-(5Z,8Z,11Z,14Z-eicosatetraenoyl)-sn-glycero-3-phosphate => 1,2-di-(5Z,8Z,11Z,14Z-eicosatetraenoyl)-sn-glycerol + phosphate (RHEA:43249)
5. H2O + 1,2-di-(4Z,7Z,10Z,13Z,16Z,19Z-docosahexaenoyl)-sn-glycero-3-phosphate => 1,2-di-(4Z,7Z,10Z,13Z,16Z,19Z-docosahexaenoyl)-sn-glycerol + phosphate (RHEA:43253)
6. H2O + 1-hexadecanoyl-2-(9Z-octadecenoyl)-sn-glycero-3-phosphate => phosphate + 1-hexadecanoyl-2-(9Z-octadecenoyl)-sn-glycerol (RHEA:41256)
7. H2O + 1-hexadecanoyl-2-(9Z,12Z-octadecadienoyl)-sn-glycero-3-phosphate => 1-hexadecanoyl-2-(9Z,12Z-octadecadienoyl)-sn-glycerol + phosphate (RHEA:43257)
8. H2O + 1-hexadecanoyl-2-(5Z,8Z,11Z,14Z-eicosatetraenoyl)-sn-glycero-3-phosphate => 1-hexadecanoyl-2-(5Z,8Z,11Z,14Z-eicosatetraenoyl)-sn-glycerol + phosphate (RHEA:43261)
9. H2O + 1,2-dioctadecanoyl-sn-glycero-3-phosphate => 1,2-dioctadecanoyl-sn-glycerol + phosphate (RHEA:33336)
10. 1-hexadecanoyl-2-(4Z,7Z,10Z,13Z,16Z,19Z-docosahexaenoyl)-sn-glycero-3-phosphate + H2O => 1-hexadecanoyl-2-(4Z,7Z,10Z,13Z,16Z,19Z-docosahexaenoyl)-sn-glycerol + phosphate (RHEA:43281)
11. 1-octadecanoyl-2-(9Z-octadecenoyl)-sn-glycero-3-phosphate + H2O => phosphate + 1-octadecanoyl-2-(9Z-octadecenoyl)-sn-glycerol (RHEA:43285)
12. H2O + 1-octadecanoyl-2-(9Z,12Z-octadecadienoyl)-sn-glycero-3-phosphate => phosphate + 1-octadecanoyl-2-(9Z,12Z-octadecadienoyl)-sn-glycerol (RHEA:43289)
13. 1-octadecanoyl-2-(5Z,8Z,11Z,14Z-eicosatetraenoyl)-sn-glycero-3-phosphate + H2O => phosphate + 1-octadecanoyl-2-(5Z,8Z,11Z,14Z-eicosatetraenoyl)-sn-glycerol (RHEA:43293)
14. H2O + 1-octadecanoyl-2-(4Z,7Z,10Z,13Z,16Z,19Z-docosahexaenoyl)-sn-glycero-3-phosphate => 1-octadecanoyl-2-(4Z,7Z,10Z,13Z,16Z,19Z-docosahexaenoyl)-sn-glycerol + phosphate (RHEA:43297)